NMA2 (SGD:S000003242)
GO-CAM causal activity model. Organism: Saccharomyces cerevisiae S288C.

Annotated activities:
- NMA2 acts in NAD+ biosynthetic process [sequence alignment: PMID 10428462]
- NMA2 has nicotinamide-nucleotide adenylyltransferase activity [sequence alignment: PMID 10428462]
Other statements:
- NMA2 (located in nucleus) [direct assay: PMID 11884393]